SynGO synapse annotation of Septin2
Organism: Rattus norvegicus
Type: Gene Ontology causal activity model
Rationale: Figure 5: 14DIV primary rat hippocampal cells stained for SEPTIN2 and SEPTIN5 showed the former is present in glia and neurons, while the latter is only expressed in neurons (also shown by western blot in Fig. 3). SEPTIN2 and SEPTIN5 only co-localized to a subset of neurons. Figure 6: in biochemical fractions prepared from adult rat brains, SEPTIN2 was detected with constant expression levels over all fractions including synaptic fractions P2, synaptosomes, synaptosomal membranes, soluble synaptosomal content and crude synaptic vesicle fraction.. Experimental description: Results, Figure 6 legend: "Proteins in various membrane fractions prepared from adult rat brain were probed for septins with the indicated a-septin antibodies." antibody: The manuscript mentions "SEPT2 and SEPT4 antibodies were described previously (Xie et al., 1999)", but this manuscript doesn't seem to describe the antibody. Regardless, the SEPT2 antibody used in the paper annotated here was validated using a LexA-fusion-protein (Figure 1).
Gene products: Septin2

Annotated activities:
1. activity of Septin2 [PMID 21767234]
   occurs in: presynapse [PMID 21767234]